Relations of Homo sapiens VIM in Comparative Toxicogenomics Database, through Pathway Commons
Gene-to-gene relations here were derived automatically, often by joining two papers through a shared chemical. They need not mean that one gene acts on the other.

VIM changes the state of MAPK1 [PMID 34291859]; MAPK3 [PMID 34291859]; PIK3R1 [PMID 34291859].
VIM controls expression of CDH1 [PMID 34291859]; RAB27A [PMID 34291859]; RAB27B [PMID 34291859].
VIM has its expression controlled by AGT; AHNAK; AHR [PMID 26971374, 28284859]; ALCAM [PMID 34995009]; ALKBH5 [PMID 34995009]; AS3MT [PMID 37682722]; ATF3 [PMID 34364923]; BMP2; BMP7 [PMID 25663515]; CAT [PMID 23518002]; CCN1 [PMID 37682722]; CLDN2 [PMID 37121296]; CTNNB1 [PMID 32112862, 33131013]; CXCL12; CXCL8 [PMID 33396024]; CXCR4 [PMID 33617803]; EIF4E; ERBB2 [PMID 33396024]; ESR1 [PMID 35044086]; FGF2 [PMID 37664457]; FGFR2 [PMID 31207222]; FOSL1 [PMID 35499148]; FOXA1 [PMID 26363213]; HDAC6 [PMID 22552774]; HGF.
VIM has its expression controlled by HIF1A [PMID 35248696]; HIPK2 [PMID 28318631]; HMGA2 [PMID 25725129]; HOTAIR [PMID 25447409]; HTRA1 [PMID 36861143]; IL6 [PMID 24004609, 31128153]; INS [PMID 28628672]; ITGB1 [PMID 32818624]; LINC00673 [PMID 31778776]; LRP6 [PMID 29216394]; MAPK14 [PMID 21829520]; MEG3 [PMID 31003765, 33547861]; MIR186; MIR200C [PMID 29113749]; MIR21 [PMID 26101800]; MIR30A [PMID 37543170]; MIR30D [PMID 27481218]; MIR33B [PMID 25725129]; MIR34C [PMID 35499148]; MIR374A [PMID 31207222]; MIR455 [PMID 29216394]; MIR491 [PMID 24680928]; MMP9 [PMID 29805589]; NCOA4; NFE2L2 [PMID 32097614].
VIM has its expression controlled by NOG [PMID 27188386]; NOTCH1 [PMID 34048126]; PDE4D [PMID 37020384]; PKM [PMID 28284859, 31003765]; POSTN [PMID 33010222]; PPARG [PMID 34995009]; RAB27A [PMID 34291859]; RAB27B [PMID 34291859]; S100A1; SEPTIN9; SHH [PMID 33070227]; SLC31A1 [PMID 26174737]; SMAD2 [PMID 27856280]; SNAI1 [PMID 28888487, 37543170]; SNAI2; SOD2 [PMID 23412769]; SQSTM1 [PMID 28888487]; STAT3 [PMID 14712222, 15735721, 15950906, 16007214, 16081048, 17427945 and 8 more]; TGFB1 [PMID 21829520, 26685284, 26701723, 29113749, 30165855, 33010222 and 2 more]; TLN1 [PMID 29108245]; YAP1; YWHAH [PMID 33131013].
VIM has its state changed by ADIPOQ [PMID 19081562, 27156127]; AGL [PMID 24700805, 24802182]; AHR [PMID 8738555, 24802182]; AKR1C3 [PMID 19010312, 20036328, 27156127]; ALDH2 [PMID 20043646, 25263579]; APP [PMID 1309948, 2457808, 2844759, 5961668, 6218823, 8107964 and 52 more]; AQP7 [PMID 11972053, 32406909]; AQP9 [PMID 11972053, 19341753, 32406909]; AS3MT [PMID 28537708, 32406909]; ATOX1 [PMID 14534351, 32278528]; ATP7A [PMID 11350187, 14534351, 14985339, 15467011, 15923132, 21336677 and 5 more]; ATP7B [PMID 14534351, 16549536, 24368744, 24522273, 32278528]; BGN [PMID 20043646, 35234341]; BMP15 [PMID 22366471, 27156127]; BMP2 [PMID 23313114, 27156127]; CAT [PMID 12139946]; CGA [PMID 19501113, 20378682, 22451503, 27156127]; CGB3 [PMID 8263139, 18191855, 19368227, 20130263, 22429990, 22461451 and 2 more]; CGB5 [PMID 8263139, 18191855, 19368227, 20130263, 22429990, 22461451 and 2 more]; CGB8 [PMID 8263139, 18191855, 19368227, 20130263, 22429990, 22461451 and 2 more]; CLDN3 [PMID 14534351, 23053666]; CLDN4 [PMID 14534351, 23053666]; COMT [PMID 15288375, 27156127]; CP [PMID 12572680, 20043646]; CTSL [PMID 23968587, 32406909].
VIM has its state changed by CYP19A1 [PMID 9435150, 16024248, 16030167, 16054388, 16569475, 21259292 and 4 more]; CYP1A1 [PMID 27156127, 31374317]; CYP2C19 [PMID 9714305, 27156127]; DEK [PMID 24802182, 28558019]; ESR1 [PMID 16061840, 24802182, 27156127, 31520823]; ESRRA [PMID 20351196, 27156127]; FAM66C [PMID 24802182, 34418280]; FGF21 [PMID 15902306, 24802182]; FGF8 [PMID 27156127]; FGF9 [PMID 22798350, 27156127]; FLOT1 [PMID 22669515, 25895662]; FLOT2 [PMID 22669515, 25895662]; FSHB [PMID 8263139, 17028438, 18535249, 19081562, 19501113, 22067323 and 12 more]; G3BP1 [PMID 24802182, 35945655]; GDF9 [PMID 22366471, 27156127]; GSTO1 [PMID 16930657, 32406909]; HDAC6 [PMID 22552774]; HNF1B [PMID 24802182, 32623698]; HSD17B1 [PMID 16054388, 18855374, 27156127]; HSD17B12 [PMID 16166196, 17280614, 17641292, 27156127]; HSD17B2 [PMID 16054388, 27156127]; HSD17B4 [PMID 16054388, 27156127]; HSD17B7 [PMID 16054388, 27156127]; HSPB3 [PMID 16264267]; IGF1 [PMID 17656051, 19081562, 21239528, 21315524, 22798350, 23152920 and 4 more].
VIM has its state changed by IGF2 [PMID 24055520, 27156127]; INS [PMID 3511099, 7956951, 8725009, 8895337, 9589670, 11162573 and 20 more]; KCND2 [PMID 24802182, 34418280]; LHB [PMID 8263139, 19394185, 23433069, 27156127]; LPL [PMID 20628023, 24802182]; MIR23B [PMID 24802182, 34418280]; MTHFR [PMID 14534351, 24583748]; NAMPT [PMID 23315983, 27156127]; NAT2 [PMID 24802182]; NR0B2 [PMID 22062806, 24802182]; NR1I2 [PMID 24204015, 24802182, 26616219]; NUPR1 [PMID 16822955, 24802182]; OGA; OTUB1 [PMID 20043646, 35234341]; PKM [PMID 22574221, 24802182]; PNP [PMID 12928150, 19248796, 32406909]; PON2 [PMID 16185677, 24802182]; PPARA [PMID 20404010, 24802182]; PPARG [PMID 24802182, 32623698]; PRL [PMID 2943108, 12650681, 27156127]; RBP4 [PMID 24802182, 31228551]; RETN [PMID 14671216, 24802182]; RNASEL [PMID 24651439, 24802182]; SCO1 [PMID 14534351, 21563821]; SCO2 [PMID 14534351, 21563821, 23345593].
VIM has its state changed by SELENBP1 [PMID 14534351, 23720494]; SGK2 [PMID 24204015, 24802182]; SLC2A1 [PMID 21265952, 23615963, 24802182]; SLC31A1 [PMID 14534351, 25594011, 32278528]; SLC31A2 [PMID 14534351, 24522273]; SLC5A1 [PMID 23927891, 24802182]; SLC7A11 [PMID 20043646, 35234341]; SLCO1B1 [PMID 16479312, 32406909]; SMIM1 [PMID 14534351, 23720494]; SULT1E1 [PMID 27156127]; TGFB1 [PMID 18635743, 27156127]; TNF [PMID 7956951, 16030167, 20943792, 24802182, 27156127]; YWHAZ [PMID 24802182, 35945655].
VIM is affected by (-)-citrinin [PMID 29673704]; (20S)-ginsenoside Rg3 [PMID 24793912]; (R)-amygdalin [PMID 36457260]; 15-deoxy-delta(12,14)-prostaglandin J2 [PMID 15254749]; 17beta-estradiol [PMID 20660070, 20823114, 25690688, 26407941, 27156127, 30165855 and 3 more]; 2,3,7,8-tetrachlorodibenzodioxine [PMID 19201780, 20959002, 21041162, 22902829, 24154488, 26971374 and 2 more]; 2,5-hexanedione [PMID 6361548]; 2-(2-amino-3-methoxyphenyl)chromen-4-one [PMID 25656647, 26971374, 31071512]; 2-Oxohexane [PMID 6361548]; 2-naphthylamine [PMID 18247414]; 2-palmitoylglycerol [PMID 37199045]; 27-Hydroxycholesterol [PMID 33131013]; 3,3',4,4',5-pentachlorobiphenyl [PMID 23196670, 28284859]; 3,4-dihydroxybenzaldehyde [PMID 25582705]; 3-isobutyl-1-methyl-7H-xanthine [PMID 28628672]; 4,4'-sulfonyldiphenol [PMID 28628672, 30292839, 31601247, 34186270, 37234927]; 4-hydroxy-17beta-estradiol [PMID 31364906]; 4-hydroxyhexenal [PMID 28760545]; 4-hydroxynon-2-enal; 4-hydroxyphenyl retinamide [PMID 17024972]; 5-aza-2'-deoxycytidine [PMID 18025290, 19194470, 30125549]; 5-azacytidine [PMID 20823114]; 5-fluorouracil [PMID 26310874]; 6-propyl-2-thiouracil [PMID 36942326]; 7,12-dimethyltetraphene [PMID 29663660].
VIM is affected by 9,9-bis(4-hydroxyphenyl)fluorene [PMID 31327139]; 9-cis-retinoic acid [PMID 28886987, 31634547, 36805303]; Aluminum [PMID 32437896]; Aroclor 1254 [PMID 27481218]; Arsenic [PMID 25868784, 32645460, 33047385, 33396024, 35994080, 36861143]; Arsenic Trioxide [PMID 24680928, 25258189, 29396848, 30093655, 31003765, 33634982]; Bisphenol B [PMID 34186270]; Butylbenzyl phthalate [PMID 22552774, 31212022]; CGP 52608 [PMID 28238834]; CH-223191 [PMID 26971374]; CHIR 99021 [PMID 27752740, 34687144]; Copper [PMID 22692975, 24690739]; DDT [PMID 22902829]; Delta(9)-tetrahydrocannabinol [PMID 17618662, 29805589, 32049991, 34436576, 37567336]; Destruxin B [PMID 24434019]; Dictamnine [PMID 30266538, 34861243]; Dithiothreitol [PMID 31873818]; Gamabufogenin [PMID 33010222]; Ginkgoic acid [PMID 33508304]; Glucose [PMID 21829520, 24802182, 33992720, 35445903]; Gold [PMID 26551149]; LY294002 [PMID 25656647, 27856280, 30609689, 33396024]; Mercury [PMID 26600472]; N(6)-dimethylallyladenine [PMID 16129123]; N-acetyl-L-cysteine [PMID 28284859, 32687844, 33131013, 34687772].
VIM is affected by N-benzyloxycarbonyl-L-leucyl-L-leucyl-L-leucinal [PMID 27752740]; N-methyl-4-phenylpyridinium [PMID 24675778, 24806433]; N-methyl-N'-nitro-N-nitrosoguanidine [PMID 12634122, 12773770]; N-nitrosodiethylamine [PMID 17942915, 19638242, 21527772]; Neferine [PMID 31207222]; Nicotine [PMID 18247414, 18844224, 23219715]; Nonylphenol [PMID 25690688, 26407941]; Ophiopogonin D [PMID 32818624]; PP2 [PMID 31873818, 32956863, 35044086]; Pachymic acid [PMID 28578904]; Phytolaccoside E [PMID 36460195]; Radon [PMID 32949624]; Resveratrol [PMID 22692956, 23075401, 23146760, 23992306, 24802182, 25069516 and 2 more]; Rosiglitazone [PMID 19556978]; S-(1,2-dichlorovinyl)-L-cysteine [PMID 35811015]; S-Adenosyl-L-methionine [PMID 37682722]; S3I-201 [PMID 25476160]; SB 203580 [PMID 22960429, 26971374, 31071512, 33396024]; Salinomycin [PMID 26896736]; Schizandrin A [PMID 32057180]; Selenium [PMID 19244175]; Tanshinone I [PMID 32097614]; Tubeimoside II [PMID 33412154]; U0126 [PMID 21618587, 22960429, 32441858, 33396024]; Verapamil [PMID 34217686].
VIM is affected by XAV939 [PMID 32112862]; Y-27632 [PMID 28743511]; [6]-Shogaol [PMID 36341865]; acrolein [PMID 20015449, 32845096]; actinomycin D [PMID 9044050]; aflatoxin B1 [PMID 27153756]; all-trans-retinoic acid [PMID 15498508, 16129123, 16604517, 17045167, 17218384, 23724009 and 6 more]; allyl isothiocyanate [PMID 37318315]; alpha-naphthoflavone [PMID 31364906]; amiodarone [PMID 31071512]; andrographolide [PMID 31128153, 35917943]; anthra[1,9-cd]pyrazol-6(2H)-one [PMID 27060453, 33396024]; antimycin A [PMID 33512557]; arecoline [PMID 32441858]; aristolochic acid A [PMID 25663515, 32898628, 33212167]; arsenite(3-) [PMID 20196163, 23974009, 24004609, 32406909]; artenimol; aspartame [PMID 33992720]; atrazine [PMID 22378314]; azoxystrobin [PMID 33512557]; bafilomycin A1 [PMID 32645460]; bathocuproine disulfonic acid [PMID 15477007]; belinostat [PMID 23671600]; benzo[a]pyrene [PMID 18247414, 19770486, 24464499, 27901495, 30659931, 31255691 and 1 more]; benzo[a]pyrene diol epoxide I [PMID 20416286].
VIM is affected by bis(2-ethylhexyl) phthalate [PMID 20420898, 29669060, 30944277, 36328110]; bisphenol A [PMID 20219716, 22576693, 24024361, 25690688, 26363213, 26364221 and 15 more]; bisphenol F [PMID 28628672]; bleomycin A2 [PMID 25933445, 35267148, 35472619, 37126650, 37307957]; bucladesine [PMID 20823114]; cadmium atom [PMID 16439709, 29741670, 32080757, 33040242, 34687772]; cadmium dichloride [PMID 9044050, 12634122, 16264267, 23811327, 24419708, 25993096 and 3 more]; calciol [PMID 17024972]; calcitriol [PMID 16129123, 21592394]; cannabidiol [PMID 32049991, 37567336]; capsaicin [PMID 36044967]; carboxy-PTIO [PMID 35985571]; casticin [PMID 27862857]; chloropicrin [PMID 26352163, 28476498]; chlorpyrifos [PMID 32715474, 32956863]; cholesterol [PMID 33393692]; chromium(6+) [PMID 23518002]; chrysin [PMID 24122885]; cisatracurium [PMID 33617803]; cisplatin [PMID 15033597, 16837816, 18172885, 18289764, 21618587, 21924258 and 5 more]; cobalt dichloride [PMID 19376846, 22343435, 26174737, 35248696]; cordycepin [PMID 35732609]; coumarin [PMID 32578917, 35688186]; crizotinib [PMID 22973962]; crocidolite asbestos [PMID 24160326, 28056339, 29553831].
VIM is affected by curcumin [PMID 25656647]; cyclosporin A [PMID 22343435, 22416070]; deguelin [PMID 22986522, 28509438, 33512557]; dexamethasone [PMID 28628672, 32619553]; diallyl trisulfide [PMID 19550292, 23412769]; diazinon [PMID 22964155]; dibenzo[a,l]pyrene [PMID 31255691]; dibutyl phthalate [PMID 22552774, 26745512]; dichloroacetic acid [PMID 33405312]; dichromium trioxide [PMID 12634122]; diclofenac [PMID 19628293]; dicrotophos [PMID 28302478]; dieckol [PMID 31291034]; dimethyl sulfoxide [PMID 35366062]; dioxygen [PMID 25351418, 30266538, 34995009]; disodium selenite [PMID 18175754]; disulfiram [PMID 24690739]; diuron [PMID 25152437, 35967413]; dorsomorphin [PMID 27188386, 35248696]; doxorubicin [PMID 22016648, 26701723, 29803840, 30031762]; endosulfan [PMID 22677888, 22902829, 32413665, 36513242]; enzyme inhibitor [PMID 23301498]; ergosta-4,6,8(14),22-tetraen-3-one [PMID 28578904]; ethyl methanesulfonate [PMID 23649840]; everolimus [PMID 28258630].
VIM is affected by fentin chloride [PMID 30806631, 31634547]; ferrostatin-1 [PMID 36341865]; fisetin [PMID 30802432, 31606474]; flavonol [PMID 27600294]; folic acid [PMID 34619300, 36354958]; fulvestrant [PMID 25690688, 26407941, 28284859, 31601247, 32956863]; galaxolide [PMID 34687775]; genistein [PMID 26407941, 33396024]; gingerol [PMID 32926756]; heptachlor [PMID 22902829]; hexane [PMID 6361548]; hydrogen peroxide [PMID 33412154]; indole-3-methanol [PMID 18025290]; indometacin [PMID 28628672]; ionomycin [PMID 15477007]; isoorientin [PMID 34019859]; isopimaric acid [PMID 36754215]; isovitexin 8-C-beta-glucoside [PMID 30609689]; ivermectin [PMID 32959892]; jaspamide [PMID 20388789]; ketamine [PMID 28331066]; lapatinib [PMID 26643609, 32890875, 33396024]; lead diacetate [PMID 12634122]; lead(II) chloride [PMID 24419708]; limonin [PMID 30738134].
VIM is affected by lipopolysaccharide [PMID 25069516, 27339419]; lithium chloride [PMID 8773480, 23527032, 32112862, 35985571]; loliolide [PMID 36707041]; losartan [PMID 28578904, 33007385]; mangiferin [PMID 23707762, 32420661]; medroxyprogesterone acetate [PMID 20823114]; menadione [PMID 31238027]; metformin [PMID 35248696, 37409753]; methotrexate [PMID 24736981, 27605418]; methylmercury chloride [PMID 28001369]; methylmercury compound [PMID 18959786]; microcystin-LR [PMID 22960429, 23342045, 27393157, 27856280]; mifepristone [PMID 32619553]; monocrotaline [PMID 24947524, 36942326]; morusin [PMID 25476160]; nickel atom [PMID 24768652, 25583101]; niclosamide [PMID 26643609, 28318631, 30143678, 35115509, 36870549]; ochratoxin A [PMID 29673704]; organotin compound [PMID 32525019]; oridonin [PMID 30243739]; ouabain [PMID 33760381]; ozone [PMID 29791759, 32845096]; p-cresol sulfate [PMID 31873818]; palbociclib [PMID 22869556]; paraquat [PMID 24521700, 28624451, 30265375, 30317802, 30403199].
VIM is affected by parecoxib [PMID 35917206]; phenethyl isothiocyanate; phenol red [PMID 31629898]; phenylmercury acetate [PMID 26272509, 27188386]; phenytoin [PMID 14741686]; phorbol 13-acetate 12-myristate [PMID 15477007, 25656647, 28108223]; picoxystrobin [PMID 33512557]; polycyclic arene [PMID 30753342]; polyphenol [PMID 31995279]; progesterone [PMID 20660070]; pyrrolidine dithiocarbamate [PMID 15477007, 36722465]; pyrvinium [PMID 23671600]; quartz [PMID 35499148, 36868510]; quercetin [PMID 22422628, 33070227]; reparixin [PMID 33396024]; ribonucleotide; ridaforolimus [PMID 32949624]; rolipram [PMID 37020384]; rotenone [PMID 33512557]; silibinin [PMID 25868784]; silicon dioxide [PMID 23221170, 25895662, 29113749, 30391304, 30658076, 31028789 and 12 more]; sirolimus [PMID 28888487]; sodium arsenite [PMID 12634122, 21292642, 21925251, 22662215, 24068038, 25804888 and 12 more]; sodium chloride [PMID 23634900]; solasodine [PMID 37121296].
VIM is affected by sorafenib [PMID 21360571, 24434019]; spiromesifen [PMID 36464354]; stattic [PMID 33396024]; sulforaphane; tacrolimus hydrate [PMID 22416070, 29362864]; talmapimod [PMID 33131013]; tamibarotene [PMID 15498508]; taraxasterol [PMID 35128947]; teprenone [PMID 37307957]; tert-butyl hydroperoxide [PMID 15050405]; testosterone [PMID 21592394, 27866977]; tetraethylenepentamine [PMID 26174737]; thifluzamide [PMID 33512557]; thioacetamide [PMID 26957569, 27605418, 33503444]; thymoquinone [PMID 27060453, 32112862]; titanium dioxide [PMID 21439344]; toxaphene [PMID 12139946]; tributylstannane [PMID 30806631, 31634547]; trichostatin A [PMID 22552774, 24935251]; triclosan [PMID 31714634]; triphenyltin analog [PMID 31634547]; tyrphostin AG 1478 [PMID 25856345, 26971374]; valproic acid [PMID 15901671, 19628293, 24849673, 27188386, 28001369, 29154799]; vorinostat [PMID 27188386]; warfarin [PMID 26206560].
VIM is affected by wortmannin [PMID 25856345]; zoledronic acid [PMID 28871336].
VIM is in a complex with AHR; ESR1; G3BP1; LEF1; RAB27A; RAB27B; RORA; TCF4.